EC 4.1.2.43: 3-hexulose-6-phosphate synthase (BRENDA) (part 2 of 2)
Reaction: D-arabino-hex-3-ulose 6-phosphate = D-ribulose 5-phosphate + formaldehyde

Yurimoto, H.; Hirai, R.; Matsuno, N.; Yasueda, H.; Kato, N.; Sakai, Y. HxlR, a member of the DUF24 protein family, is a DNA-binding protein that acts as a positive regulator of the formaldehyde-inducible hxlAB operon in Bacillus subtilis (2005), Mol. Microbiol., 57, 511-519.
Organisms: Bacillus subtilis
Substrates and products: D-ribulose 5-phosphate + formaldehyde -> D-arabino-hex-3-ulose 6-phosphate
Activators (+): formaldehyde (expression of the HPS coding hxlAB operon is induced by the presence of formaldehyde); HxlR (necessary for formaldehyde-induced expression of the HPS coding hxlAB operon)
Names used: HPS

Mueller, R.; Sokolov, A.P. Kinetic properties of the purified 3-hexulosephosphate synthase from Pseudomonas oleovorans (1979), Z. Allg. Mikrobiol., 19, 261-267.
Organisms: Pseudomonas oleovorans
Substrates and products: D-ribulose 5-phosphate + formaldehyde -> D-arabino-hex-3-ulose 6-phosphate
Subunits: multiple forms of the enzyme may be responsible for the generation of the complex shape, and thus, the kinetic characteristic should he the sum of differing characteristics
Names used: 3-hexulosephosphate synthase; HPS

Mueller, R.; Babel, W. A critical analysis of kinetic data of 3-hexulosephosphate synthases. Michaelis-Menten or complex characteristics (1980), Z. Allg. Mikrobiol., 20, 325-333.
Organisms: Arthrobacter globiformis, Methylococcus capsulatus, Methylomonas aminofaciens, Methylomonas aminofaciens 77a, Methylomonas sp., Methylomonas sp. GBS, Methylomonas sp. GI33, Methylomonas sp. M15 / DSM 580, Pseudomonas oleovorans, Pseudomonas sp., Pseudomonas sp. W6
Substrates and products: D-ribulose 5-phosphate + formaldehyde -> D-arabino-hex-3-ulose 6-phosphate [Pseudomonas sp., Arthrobacter globiformis, Methylococcus capsulatus, Pseudomonas oleovorans, Methylomonas sp., Methylomonas aminofaciens, Pseudomonas sp. W6, Methylomonas sp. M15 / DSM 580, Methylomonas sp. GI33, Methylomonas aminofaciens 77a, Methylomonas sp. GBS]
KM: 0.059 mM for D-ribulose 5-phosphate [Methylomonas aminofaciens]; 0.081 mM for D-ribulose 5-phosphate [Methylomonas aminofaciens]; 0.083 mM for D-ribulose 5-phosphate [Methylococcus capsulatus]; 0.11 mM for D-ribulose 5-phosphate (crude extract) [Pseudomonas sp.]; 0.29 mM for formaldehyde [Methylomonas aminofaciens]; 0.49 mM for formaldehyde [Methylococcus capsulatus]; 0.74 mM for formaldehyde [Methylomonas aminofaciens]; 1.1 mM for formaldehyde [Methylomonas sp.]; 1.14 mM for formaldehyde (crude extract) [Pseudomonas sp.]; 1.6 mM for D-ribulose 5-phosphate [Methylomonas sp.]
Names used: 3-hexulosephosphate synthase [Pseudomonas sp., Arthrobacter globiformis, Methylococcus capsulatus, Pseudomonas oleovorans, Methylomonas sp., Methylomonas aminofaciens]; HPS [Pseudomonas sp., Arthrobacter globiformis, Methylococcus capsulatus, Pseudomonas oleovorans, Methylomonas sp., Methylomonas aminofaciens]

Yurimoto, H.; Kato, N.; Sakai, Y. Genomic organization and biochemistry of the ribulose monophosphate pathway and its application in biotechnology (2009), Appl. Microbiol. Biotechnol., 84, 407-416.
Organisms: Bacillus methanolicus, Bacillus methanolicus MGA3, Bacillus sp. (in: Bacteria), Bacillus subtilis, Brevibacillus brevis, Brevibacillus brevis S1, Methanocaldococcus jannaschii, Methanococcus, Methanosarcina sp., Methylococcus capsulatus, Methylomonas aminofaciens, Methylomonas aminofaciens 77a, Pyrococcus, Pyrococcus horikoshii, Salmonella, Staphylococcus, Thermococcus, Thermococcus kodakarensis, Methylobacillus flagellatus, Mycobacterium gastri, Mycobacterium gastri MB19
Protein: obligate methylotroph [Methylobacillus flagellatus]; facultative methylotroph [Mycobacterium gastri, Mycobacterium gastri MB19]
Natural substrates and products: D-ribulose 5-phosphate + formaldehyde <=> D-arabino-3-hexulose 6-phosphate [Brevibacillus brevis, Bacillus subtilis, Bacillus sp. (in: Bacteria), Methylococcus capsulatus, Bacillus methanolicus, Methanocaldococcus jannaschii, Methylobacillus flagellatus, Thermococcus kodakarensis, Pyrococcus, Methanosarcina sp., Methylomonas aminofaciens, Mycobacterium gastri, Salmonella, Thermococcus, Methanococcus, Staphylococcus, Brevibacillus brevis S1, Mycobacterium gastri MB19, Methylomonas aminofaciens 77a, Bacillus methanolicus MGA3]; D-ribulose 5-phosphate + formaldehyde <=> D-arabino-3-hexulose 6-phosphate (the apparent specific activity of the reverse reaction is approximately one-seventh of that of the forward reaction) [Pyrococcus horikoshii]
Metals and ions: Mg2+ [Brevibacillus brevis, Bacillus subtilis, Bacillus sp. (in: Bacteria), Methylococcus capsulatus, Bacillus methanolicus, Methanocaldococcus jannaschii, Methylobacillus flagellatus, Thermococcus kodakarensis, Pyrococcus, Methanosarcina sp., Methylomonas aminofaciens, Mycobacterium gastri, Salmonella, Thermococcus, Methanococcus, Staphylococcus]; Mn2+ [Brevibacillus brevis, Bacillus subtilis, Bacillus sp. (in: Bacteria), Methylococcus capsulatus, Bacillus methanolicus, Methanocaldococcus jannaschii, Methylobacillus flagellatus, Thermococcus kodakarensis, Pyrococcus, Methanosarcina sp., Methylomonas aminofaciens, Mycobacterium gastri, Salmonella, Thermococcus, Methanococcus, Staphylococcus]
Function: evolution (phylogenetic analysis) [Brevibacillus brevis, Bacillus subtilis, Bacillus sp. (in: Bacteria), Methylococcus capsulatus, Bacillus methanolicus, Methanocaldococcus jannaschii, Pyrococcus horikoshii, Methylobacillus flagellatus, Thermococcus kodakarensis, Pyrococcus, Methanosarcina sp., Methylomonas aminofaciens, Mycobacterium gastri, Salmonella, Thermococcus, Methanococcus, Staphylococcus]; physiological function (bifunctional enzyme) [Pyrococcus horikoshii]
Variants: in order to improve the rate of vanillin degradation by Burkholderia cepacia TM1, the hps and phi genes from Methylomonas aminofaciens 77a are heterologously expressed in strain TM1, the transformant strain constitutively produces active 3-hexulose-6-phosphate synthase and 6-phospho-3-hexuloisomerase enzymes and the degradation of vanillic acid and the growth yield are significantly improved [Methylomonas aminofaciens]; the hps and phi genes from the methylotrophic bacterium Mycobacterium gastri MB19 are introduced into tobacco. Both genes are expressed under the control of the tomato rbcS-3C promoter, and the gene products are targeted to the chloroplasts by artificially added transit peptide sequence, the expression of both genes in plants enhances the tolerance of the transgenic plant to formaldehyde and capability of eliminating environmental formaldehyde [Mycobacterium gastri]; the solvent-tolerant bacterium, Pseudomonas putida S12, is engineered to efficiently utilize methanol and formaldehyde as auxiliary substrates by introducing the hps and phi genes from the thermotolerant methylotrophic bacterium Bacillus brevis, by chemostat culture experiments using glucose and formaldehyde, the hps and phi-expressing strain shows both significantly improved cell mass and growth at higher formaldehyde concentrations than the control strain [Brevibacillus brevis]
Cloning: expression in Escherichia coli [Pyrococcus, Methanosarcina sp., Thermococcus]
Application: environmental protection (formaldehyde is thought to be the cause of sick house syndrome, transgenic plants harboring the ribulose monophosphate pathway could be useful to improve air pollution in the indoor environment) [Mycobacterium gastri]; synthesis (enzymatic preparation is suitable for the synthesis of sugars labeled with 13C at specific positions, enzymatic preparation of [1-13C]D-fructose-6-phosphate by using D-ribose-5 phosphate and [1-13C]-formaldehyde as substrates) [Methylomonas aminofaciens]
Names used: 3-hexulose-6-phosphate synthase [Brevibacillus brevis, Bacillus subtilis, Bacillus sp. (in: Bacteria), Methylococcus capsulatus, Bacillus methanolicus, Methanocaldococcus jannaschii, Pyrococcus horikoshii, Methylobacillus flagellatus, Thermococcus kodakarensis, Pyrococcus, Methanosarcina sp., Methylomonas aminofaciens, Mycobacterium gastri, Salmonella, Thermococcus, Methanococcus, Staphylococcus]; HPS [Brevibacillus brevis, Bacillus subtilis, Bacillus sp. (in: Bacteria), Methylococcus capsulatus, Bacillus methanolicus, Methanocaldococcus jannaschii, Pyrococcus horikoshii, Methylobacillus flagellatus, Thermococcus kodakarensis, Pyrococcus, Methanosarcina sp., Methylomonas aminofaciens, Mycobacterium gastri, Salmonella, Thermococcus, Methanococcus, Staphylococcus]

Song, Z.; Orita, I.; Yin, F.; Yurimoto, H.; Kato, N.; Sakai, Y.; Izui, K.; Li, K.; Chen, L. Overexpression of an HPS/PHI fusion enzyme from Mycobacterium gastri in chloroplasts of geranium enhances its ability to assimilate and phytoremediate formaldehyde (2010), Biotechnol. Lett., 32, 1541-1548.
Organisms: Mycobacterium gastri, Mycobacterium gastri MB19
Substrates and products: D-ribulose 5-phosphate + formaldehyde -> D-arabino-hex-3-ulose 6-phosphate [Mycobacterium gastri, Mycobacterium gastri MB19]
Cloning: 3-hexulose-6-phosphate synthase/6-phosphate-3-hexuloisomerase fusion enzyme from Mycobacterium gastri is expressed in chloroplasts of Pelargonium sp. [Mycobacterium gastri]
Names used: 3-hexulosephosphate synthase [Mycobacterium gastri]; HPS [Mycobacterium gastri]

Orita, I.; Kita, A.; Yurimoto, H.; Kato, N.; Sakai, Y.; Miki, K. Crystal structure of 3-hexulose-6-phosphate synthase, a member of the orotidine 5-monophosphate decarboxylase suprafamily (2010), Proteins Struct. Funct. Bioinform., 78, 3488-3492.
Organisms: Mycobacterium gastri, Mycobacterium gastri MB19
Protein: rmpA (Q9LBW4) [Mycobacterium gastri, Mycobacterium gastri MB19]
Substrates and products: D-ribulose 5-phosphate + formaldehyde -> D-arabino-hex-3-ulose 6-phosphate [Mycobacterium gastri, Mycobacterium gastri MB19]
Metals and ions: Mg2+ (the enzyme requires an Mg2+-assisted formation of an enediolate intermediate for catalysis of its reaction. The active site of each HPS monomer contains a magnesium ion) [Mycobacterium gastri]; sulfate (the active site of each HPS monomer contains a sulfate ion) [Mycobacterium gastri]
KM: 1.49 mM for D-ribulose 5-phosphate (pH and temperature not specified in the publication) [Mycobacterium gastri]
Variants: H134A (the mutation abolishes HPS activity) [Mycobacterium gastri]; H134D (the mutation abolishes HPS activity) [Mycobacterium gastri]; H134K (the mutation abolishes HPS activity) [Mycobacterium gastri]; H134N (the mutation abolishes HPS activity) [Mycobacterium gastri]; H134S (the mutation abolishes HPS activity) [Mycobacterium gastri]; K61A (the mutant exhibits 50-90% of the activity of the wild type enzyme) [Mycobacterium gastri]; K61D (the mutant exhibits 50-90% of the activity of the wild type enzyme) [Mycobacterium gastri]; K61H (the mutant exhibits 50-90% of the activity of the wild type enzyme) [Mycobacterium gastri]; K61S (the mutant exhibits 50-90% of the activity of the wild type enzyme) [Mycobacterium gastri]
Subunits: dimer (x-ray crystallography) [Mycobacterium gastri]
Crystal structure: in complex with a sulfate ion, sitting drop vapor diffusion method, using 18% (w/v) polyethylene glycol (PEG) 3350 and 0.2 M MgCl2 [Mycobacterium gastri]
Cloning: expressed in Escherichia coli Rosetta (DE3) cells [Mycobacterium gastri]
Names used: HPS [Mycobacterium gastri]

Price, J.; Chen, L.; Whitaker, W.; Papoutsakis, E.; Chen, W. Scaffoldless engineered enzyme assembly for enhanced methanol utilization (2016), Proc. Natl. Acad. Sci. USA, 113, 12691-12696 .
Organisms: Bacillus methanolicus, Bacillus methanolicus MGA3
Natural substrates and products: D-ribulose 5-phosphate + formaldehyde -> D-arabino-hex-3-ulose 6-phosphate [Bacillus methanolicus, Bacillus methanolicus MGA3]
Cloning: expressed in Escherichia coli [Bacillus methanolicus]
Names used: HPS [Bacillus methanolicus]

Witthoff, S.; Schmitz, K.; Niedenfuehr, S.; Noeh, K.; Noack, S.; Bott, M.; Marienhagen, J. Metabolic engineering of Corynebacterium glutamicum for methanol metabolism (2015), Appl. Environ. Microbiol., 81, 2215-2225 .
Organisms: Bacillus subtilis, Mycobacterium gastri
Natural substrates and products: D-arabino-hex-3-ulose 6-phosphate -> D-ribulose 5-phosphate + formaldehyde [Bacillus subtilis, Mycobacterium gastri]
Cloning: expressed in Corynebacterium glutamicum [Bacillus subtilis, Mycobacterium gastri]
Names used: HPS [Bacillus subtilis, Mycobacterium gastri]

Rozova, O.N.; But, S.Y.; Khmelenina, V.N.; Reshetnikov, A.S.; Mustakhimov, I.I.; Trotsenko, Y.A. Characterization of two recombinant 3-hexulose-6-phosphate synthases from the halotolerant obligate methanotroph Methylomicrobium alcaliphilum 20Z (2017), Biochemistry, 82, 176-185 .
Organisms: Methylotuvimicrobium alcaliphilum, Methylotuvimicrobium alcaliphilum 20Z
Natural substrates and products: D-ribulose 5-phosphate + formaldehyde -> D-arabino-hex-3-ulose 6-phosphate [Methylotuvimicrobium alcaliphilum, Methylotuvimicrobium alcaliphilum 20Z]
Substrates and products: the enzyme does not use D-glucose, D-glucose 6-phosphate, D-glucose 1-phosphate, D-fructose, D-fructose 6-phosphate, D-fructose 1,6-bisphosphate, D-ribose 5-phosphate, D-ribose 1-phosphate, or D-erythrose 4-phosphate as formaldehyde acceptors [Methylotuvimicrobium alcaliphilum, Methylotuvimicrobium alcaliphilum 20Z]
Metals and ions: Mg2+ (dependent on) [Methylotuvimicrobium alcaliphilum]
Inhibitors (-): ADP (in the presence of 1 mM ADP, the enzyme retains 37% activity) [Methylotuvimicrobium alcaliphilum]; AMP (complete inhibition at 1 mM AMP) [Methylotuvimicrobium alcaliphilum]; ATP (in the presence of 1 mM ATP, the enzyme retains 86% activity) [Methylotuvimicrobium alcaliphilum]; not inhibited by diphosphate [Methylotuvimicrobium alcaliphilum]; phosphate (in the presence of 1 mM phosphate, the enzyme retains 95% activity) [Methylotuvimicrobium alcaliphilum]
KM: 0.13 mM for D-ribulose 5-phosphate (at pH 8.5 and 30°C) [Methylotuvimicrobium alcaliphilum]; 0.98 mM for formaldehyde (at pH 8.5 and 30°C) [Methylotuvimicrobium alcaliphilum]
kcat: 45.82 s-1 for formaldehyde (at pH 8.5 and 30°C) [Methylotuvimicrobium alcaliphilum]; 58.8 s-1 for D-ribulose 5-phosphate (at pH 8.5 and 30°C) [Methylotuvimicrobium alcaliphilum]
kcat/KM: 46.8 mM-1 s-1 for formaldehyde (at pH 8.5 and 30°C) [Methylotuvimicrobium alcaliphilum]; 452.3 mM-1 s-1 for D-ribulose 5-phosphate (at pH 8.5 and 30°C) [Methylotuvimicrobium alcaliphilum]
Subunits: homodimer (2 * 20000, SDS-PAGE) [Methylotuvimicrobium alcaliphilum]; homodimer (2 * 22200, calculated from amino acid sequence) [Methylotuvimicrobium alcaliphilum]
Molecular weight: 40000 Da (gel filtration) [Methylotuvimicrobium alcaliphilum]
pH optimum: 9.5 [Methylotuvimicrobium alcaliphilum]
Temperature optimum: 50 °C [Methylotuvimicrobium alcaliphilum]
Temperature range: 30-50 °C (the enzyme activity is 70% higher at 50°C than at 30°C) [Methylotuvimicrobium alcaliphilum]
Cloning: expressed as fusion protein with 6-phospho-3-hexulose isomerase in Escherichia coli (DE3) Rosetta cells [Methylotuvimicrobium alcaliphilum]
Purification: Ni-NTA column chromatography [Methylotuvimicrobium alcaliphilum]
Names used: HPS [Methylotuvimicrobium alcaliphilum]